Sulfisoxazole
Mus musculus, Comparative Toxicogenomics Database, MeSH D013444

Sulfisoxazole results in increased expression of mRNA:
- Srxn1 (PMID 22003191)
